Organism: Desulfohalobium retbaense DSM 5692
Source: RegPrecise 3
Regulator type: Transcription factor
Size: 9 genes in 1 operons
Method: comparative genomics reconstruction; positions are relative to the first gene's start codon

Regulated operons:
Operon adh-hdrC-hdrB-hdrA-hdrD-Dret_0194-Dret_0193-Dret_0192-Dret_0191
  Sites: TGTATCATTTTTTCCCA at -296 (score 4.5); CGTGTCATTTTGCTACA at -264 (score 4.8)
  adh (Dret_0199): Alcohol dehydrogenase (EC 1.1.1.1); Acetaldehyde dehydrogenase (EC 1.2.1.10)
  hdrC (Dret_0198): CoB--CoM heterodisulfide reductase subunit C (EC 1.8.98.1)
  hdrB (Dret_0197): CoB--CoM heterodisulfide reductase subunit B (EC 1.8.98.1)
  hdrA (Dret_0196): CoB--CoM heterodisulfide reductase subunit A (EC 1.8.98.1)
  hdrD (Dret_0195): CoB--CoM heterodisulfide reductase subunit D (EC 1.8.98.1)
  Dret_0194: coenzyme F420 hydrogenase/dehydrogenase beta subunit domain protein
  Dret_0193: heterodisulfide reductase, iron-sulfur binding subunit, putative
  Dret_0192: oxidoreductase FAD/NAD(P)-binding domain protein
  Dret_0191: Rubrerythrin

Regulon: DVU2394 regulon
Biological process: Energy metabolism
Regulator family: Fis
Regulator locus tag: Dret_0200
Regulog: DVU2394 - Desulfovibrionales
